# BRPF3 (bromodomain and PHD finger containing 3)

Organism: Homo sapiens
Source: CollecTRI2
Regulator class: candidate transcription cofactor
Content: signed links from curated resources and from text mining of abstracts (ExTRI2); counts in brackets are statements of an increase or a decrease

Activated targets (1):
- KAT7 (lysine acetyltransferase 7): ExTRI2 (3 up, 1 down); PMID 32555450, 26677226

Targets with no sign in the literature, given a positive sign by the database's default rules (1):
- BRPF1 (bromodomain and PHD finger containing 1): ExTRI2; PMID 26677226
